L-isoleucine biosynthesis in Salmonella typhi

Class: Amino-acid biosynthesis

Sub-pathway: L-isoleucine from 2-oxobutanoate
Step 2 of 4: Ketol-acid reductoisomerase (NADP(+)), gene ilvC (STY3648), UniProt Q8Z381, EC 1.1.1.86
  (2R)-2,3-dihydroxy-3-methylbutanoate + NADP(+) = (2S)-2-acetolactate + NADPH + H(+) [RHEA:22068]
  (2R,3R)-2,3-dihydroxy-3-methylpentanoate + NADP(+) = (S)-2-ethyl-2-hydroxy-3-oxobutanoate + NADPH + H(+) [RHEA:13493]
  Cofactors: Mg(2+)
  Function: Involved in the biosynthesis of branched-chain amino acids (BCAA). Catalyzes an alkyl-migration followed by a ketol-acid reduction of (S)-2-acetolactate (S2AL) to yield (R)-2,3-dihydroxy-isovalerate. In the isomerase reaction, S2AL is rearranged via a Mg-dependent methyl migration to produce 3-hydroxy-3-methyl-2-ketobutyrate (HMKB). In the reductase reaction, this 2-ketoacid undergoes a metal-dependent reduction by NADPH to yield (R)-2,3-dihydroxy-isovalerate.
  Evidence for the pathway: by sequence model
Step 3 of 4: Dihydroxy-acid dehydratase, gene ilvD (STY3653), UniProt Q8Z377, EC 4.2.1.9
  (2R)-2,3-dihydroxy-3-methylbutanoate => 3-methyl-2-oxobutanoate + H2O [RHEA:24809]
  (2R,3R)-2,3-dihydroxy-3-methylpentanoate => (S)-3-methyl-2-oxopentanoate + H2O [RHEA:27694]
  Cofactors: [2Fe-2S] cluster, Mg(2+)
  Evidence for the pathway: by sequence model
Step 4 of 4: Branched-chain-amino-acid aminotransferase, gene ilvE (STY3654), UniProt P0A1A6, EC 2.6.1.42
  L-leucine + 2-oxoglutarate = 4-methyl-2-oxopentanoate + L-glutamate [RHEA:18321]
  L-isoleucine + 2-oxoglutarate = (S)-3-methyl-2-oxopentanoate + L-glutamate [RHEA:24801]
  L-valine + 2-oxoglutarate = 3-methyl-2-oxobutanoate + L-glutamate [RHEA:24813]
  Cofactors: pyridoxal 5'-phosphate
